NPBWR2 (neuropeptides B/W receptor 2)
Signalling relations curated in SPIKE. Organism: Homo sapiens.

- Member of: Rhodopsin-gamma (family)